Cul5
Organism: Mus musculus
Protein name: Cullin-5

Ligands in cell-cell communication lists:
Aimp1 (Aminoacyl tRNA synthase complex-interacting multifunctional protein 1): listed by NicheNet v1; predicted
Nampt (Nicotinamide phosphoribosyltransferase): listed by NicheNet v1; predicted